seleno-amino acid detoxification and volatilization I (MetaCyc pathway; reactions matched in BKMS-react)

1. S-adenosyl-L-methionine + selenomethionine = S-adenosyl-L-homocysteine + selenium-methyl-L-seleniummethionine
   enzyme: methionine S-methyltransferase (EC 2.1.1.12) [Arabidopsis thaliana MMT1]
   note: natural substrates
   ids: KEGG R04772; MetaCyc RXN-11062; BRENDA BS319609
2. Se-methyl-Se-L-methionine + H2O = dimethyl selenide + 2-oxobutanoate + ammonium + H+
   enzyme: methionine gamma-lyase (EC 4.4.1.11) [Arabidopsis thaliana MGL]
   note: This reaction is predicted and remians to be validated experimentally |CITS: [15863700]|.; natural substrates
   ids: MetaCyc RXN-11064
Gene names in square brackets are Swiss-Prot proteins with that EC number.